MIBiG BGC0002648: eicosapentaenoic acid

Organism: Shewanella sp. N2AIL (NCBI taxon 2926851)
Biosynthetic class: PKS
Locus: JALBYT010000001.1, positions 248882-269368
Annotation: completeness unknown, quality questionable.

Compounds
- eicosapentaenoic acid: bioactivity: antibacterial at 0.064 mg/mL

Genes, in cluster order
- pfaD (MO387_01205, MCI2961727.1; 548 aa, - strand): eicosapentaenoate synthase subunit PfaD. predicted role: biosynthetic, additional
- MO387_01210 (MCI2961728.1; 1963 aa, - strand): 3-hydroxyacyl-[acyl-carrier-protein] dehydratase FabA. predicted role: biosynthetic; domain order PKS_KS(Hybrid-KS) - PKS_KS(Trans-AT-KS)
- MO387_01215 (MCI2961729.1; 770 aa, - strand): PfaB family protein. predicted role: biosynthetic, additional; domain order PKS_AT
- MO387_01220 (MCI2961730.1; 2694 aa, - strand): type I polyketide synthase. predicted role: biosynthetic; domain order PKS_KS(Hybrid-KS) - PKS_AT - PP-binding - PP-binding - PP-binding - PP-binding - PP-binding - PKS_KR
- MO387_01225 (MCI2961731.1; 289 aa, - strand): helix-turn-helix domain-containing protein
- MO387_01230 (MCI2961732.1; 297 aa, + strand): 4'-phosphopantetheinyl transferase superfamily protein. predicted role: biosynthetic, additional; domain order ACPS

References: PMID 35625360, doi:10.3390/biology11050632, doi:10.3390/md15110334